Reaction: (S)-Mandelate + Acceptor <-> Reduced acceptor + alpha-Oxo-benzeneacetic acid (SABIO-RK)
KEGG Reaction: R03793
MetaNetX Reaction: MNXR108429

Homo sapiens: (S)-2-hydroxy-acid oxidase (EC 1.1.3.15).
  - Acceptor + (S)-Mandelate => Reduced acceptor + alpha-Oxo-benzeneacetic acid; rate law Substrate inhibition; recombinant; pH 7, 30 °C; Km((S)-Mandelate) 0.0015 ± 0.0001 M, Ki((S)-Mandelate) 0.092 ± 0.024 M, kcat 0.11 ± 0.01 s^-1, kcat/Km((S)-Mandelate) 73 ± 11 M^-1 s^-1, concentration(Acceptor) 5e-05 M
Pseudomonas putida: (S)-mandelate dehydrogenase (EC 1.1.99.31).
  - (S)-Mandelate + Acceptor => Reduced acceptor + alpha-Oxo-benzeneacetic acid; rate law Competitive inhibition; pH 7.5, 20 °C; Ki((S)-1-Phenyl-2,2,2-trifluoroethanol) 0.0026 ± 0.0006 M